Organism: Homo sapiens
Source: CORUM
Purification: anti bait coimmunoprecipitation; protein cross-linking with a bifunctional reagent
Reference: PMID 10748159

Subunits (4):
- PMS1 (PMS1 homolog 1, mismatch repair system component): PMS1 protein homolog 1
- MSH6 (mutS homolog 6): DNA mismatch repair protein Msh6
- MLH1 (mutL homolog 1): DNA mismatch repair protein Mlh1
- MSH2 (mutS homolog 2): DNA mismatch repair protein Msh2

Complex: MSH2-MSH6-PMS1-MLH1 complex
The protein complex specifically binds to mismatched DNA. Interactions occur without addition of ATP.
Synonyms: MMR complex 1
Functions: DNA binding; nucleus; DNA repair; DNA damage response
